Target: FAIM
Organism: Homo sapiens
Identifier: Q9NVQ4
Protein name: Fas apoptotic inhibitory molecule 1

Regulation collected from pathway and interaction resources:
- MYC (Myc proto-oncogene protein) activates FAIM [SPIKE; PMID 17093053]
- EGR1 (Early growth response protein 1) regulates transcription of FAIM [JASPAR, PAZAR, DoRothEA confidence C; PMID 20690147]
- hsa-miR-133b targets the mRNA of FAIM [miRTarBase; PMID 22532850]

Intercellular roles and location: intracellular